Regulon: HutC regulon
Species: Pseudoalteromonas atlantica T6c
Database: RegPrecise 3
Biological process: Histidine utilization
Effector: cis-Urocanic acid
Regulator family: GntR/Others
Regulator locus tag: Patl_1020
Regulog: HutC - Alteromonadales
Regulator type: Transcription factor
Size: 5 genes in 2 operons
Method: comparative genomics reconstruction; positions are relative to the first gene's start codon

Regulated operons:
Operon hutC-hutU-hutH
  Sites: TTACTTGTACATACTTGTAT at -66 (score 5.7); ATACTTGTATATACAAGTTT at -56 (score 6.5)
  hutC (Patl_1020): Histidine utilization repressor, GntR family
  hutU (Patl_1021): Urocanate hydratase (EC 4.2.1.49)
  hutH (Patl_1022): Histidine ammonia-lyase (EC 4.3.1.3)
Operon hutI-hutG2
  Sites: AAACTTGTATATACAAGTAT at -60 (score 6.5); ATACAAGTATGTACAAGTAA at -50 (score 5.7)
  hutI (Patl_1019): Imidazolonepropionase (EC 3.5.2.7)
  hutG2 (Patl_1018): Formiminoglutamase (EC 3.5.3.8)
